Regulon: MetR regulon
Organism: Aggregatibacter aphrophilus NJ8700
Source: RegPrecise 3
Regulator type: Transcription factor
Regulation mode: repressor (activator)
Size: 4 genes in 4 operons
Method: comparative genomics reconstruction; positions are relative to the first gene's start codon
Biological process: Methionine biosynthesis
Effector: Homocysteine
Regulator family: LysR
Regulator locus tag: NT05HA_0342
Regulog: MetR - Pasteurellales

Regulated operons:
Operon metF
  Site: ATTAATCTTATTCAT at -106 (score 5)
  metF (NT05HA_0300): 5,10-methylenetetrahydrofolate reductase (EC 1.5.1.20)
Operon metR
  Site: ATGAATAATTTTAAT at -157 (score 5.2)
  metR (NT05HA_0342): Homocysteine-responsive transcriptional regulator of methionine metabolism, LysR family
Operon glyA
  Site: GTGAAAATTTTTCAT at -114 (score 4.9)
  glyA (NT05HA_1325): Serine hydroxymethyltransferase (EC 2.1.2.1)
Operon metE
  Site: ATTAAAATTATTCAT at -122 (score 5.2)
  metE (NT05HA_0341): 5-methyltetrahydropteroyltriglutamate--homocysteine methyltransferase (EC 2.1.1.14)
